MNXR170937: reaction in the MetaNetX namespace

Reaction: a 5'-end NTP-ribonucleotide-RNA (MNXM1090999) + AMP (MNXM728294) = a 5'-end adenosine-5'-diphospho-5'-ribonucleotide-RNA (MNXM1091001) + a ribonucleoside 5'-triphosphate (MNXM729013)
Not balanced or not checked.
Compounds:
- a 5'-end NTP-ribonucleotide-RNA (MNXM1090999; rheaG:14920)
- AMP (MNXM728294; chebi:456215), C10H12N5O7P, charge -2, SMILES NC1=NC=NC2=C1N=CN2[C@@H]1O[C@H](COP(=O)([O-])[O-])[C@@H](O)[C@H]1O
- a 5'-end adenosine-5'-diphospho-5'-ribonucleotide-RNA (MNXM1091001; rheaG:14922)
- a ribonucleoside 5'-triphosphate (MNXM729013; chebi:61557), C5H8O13P3*, charge -4, SMILES [*][C@@H]1O[C@H](COP(=O)([O-])OP(=O)([O-])OP(=O)([O-])[O-])[C@@H](O)[C@H]1O

The same reaction in each source database:
- Rhea 57536: a 5'-end adenosine-5'-diphospho-5'-ribonucleotide-RNA + a ribonucleoside 5'-triphosphate = a 5'-end NTP-ribonucleotide-RNA + AMP + H(+)
